Compound: (R)-8-Oxocitronellyl enol
KEGG compound C20615

## Properties
* Formula: C10H16O2
* Exact mass: 168.115
* Mol weight: 168.2328

## Reactions
* (6E)-8-Oxogeranial + NADPH + H+ <=> (R)-8-Oxocitronellyl enol + NADP+ (R12519, EC 1.3.1.123)

## Cross-references
* PubChem: 405226289
